DLD: innate immunity interactions
Curated in InnateDB. Organism: Homo sapiens.

DLD interacts with CREB1 (physical association; DLD dna). chromatin immunoprecipitation array, lymphocyte, chronic myeloid leukemia cell line, PMID 18160048